ZNFX1 (zinc finger, NFX1-type containing 1)
Signalling relations curated in SPIKE. Organism: Homo sapiens.

- Interacts with: MEGF10 (Y2H) [PMID 17145710]